L-selectin shedding affects bacterial clearance in the lung: a new regulatory pathway for integrin outside-in signaling
L-selectin shedding affects bacterial clearance in the lung: a new regulatory pathway for integrin outside-in signaling. Anika Cappenberg, et al. Blood. 2019 Oct 24;134(17):1445-1457. PMC6839956, GA1

Candidate Homo sapiens genes, from OCR of the figure and alias matching: ADAM17, YWHAQ, PLCB3, PLCB4, PLCG1, PLCB1, PLCE1, PLCD4, PLCD3, PLCB2, PLCD1, PLCG2, PLCZ1, SYK, PIK3CA, PIK3CG, PIK3R3, PIK3R4, PIK3CB, PIK3CD, PIK3R5, PIK3R6
